MNXR205277: reaction in the MetaNetX namespace

Reaction: 5-trans Prostaglandin D2 (MNXM1119322) + NADP(+) (MNXM5) = 2 H(+) (MNXM1) + compound 0040855 (MNXM503273) + NADPH (MNXM738702)
Mass and charge balanced.
Compounds:
- 5-trans Prostaglandin D2 (MNXM1119322; chebi:156156), C20H32O5, charge 0, SMILES CCCCC[C@H](O)/C=C/[C@H]1C(=O)C[C@H](O)[C@@H]1C/C=C/CCCC(=O)O
- NADP(+) (MNXM5; chebi:58349), C21H25N7O17P3, charge -3, SMILES NC(=O)C1=CC=C[N+]([C@@H]2O[C@H](COP(=O)([O-])OP(=O)([O-])OC[C@H]3O[C@@H](N4C=NC5=C4N=CN=C5N)[C@H](OP(=O)([O-])[O-])[C@@H]3O)[C@@H](O)[C@H]2O)=C1
- H(+) (MNXM1; mnx:PROTON), H, charge 1, SMILES [H+]
- compound 0040855 (MNXM503273; envipathM:650babc9-9d68-4b73-9332-11972ca26f7b/compound/c9afac78-4013-47c7-9a67-0bfd594c6c2d), C20H29O5, charge -1, SMILES CCCCCC(=O)/C=C/[C@H]1C(=O)C[C@H](O)[C@@H]1C/C=C/CCCC(=O)[O-]
- NADPH (MNXM738702; chebi:57783), C21H26N7O17P3, charge -4, SMILES NC(=O)C1=CN([C@@H]2O[C@H](COP(=O)([O-])OP(=O)([O-])OC[C@H]3O[C@@H](N4C=NC5=C4N=CN=C5N)[C@H](OP(=O)([O-])[O-])[C@@H]3O)[C@@H](O)[C@H]2O)C=CC1

The same reaction in each source database:
- VMH HMR_1336: h + Nicotinamide adenine dinucleotide phosphate - reduced + 9S-Hydroxy-11,15-Dioxo-5Z,13E-Prostadienoic Acid => Nicotinamide adenine dinucleotide phosphate + prostaglandin D2(1-)
